# (2S)-2-amino-4-deoxychorismate:FMN oxidoreductase
KEGG reaction R09559

## Equation
2-Amino-2-deoxyisochorismate + FMN <=> 3-(1-Carboxyvinyloxy)anthranilate + Reduced FMN

## Compounds
* FMN (C00061, C17H21N4O9P)
* Reduced FMN (C01847, C17H23N4O9P)
* 2-Amino-2-deoxyisochorismate (C18054, C10H11NO5)
* 3-(1-Carboxyvinyloxy)anthranilate (C19686, C10H9NO5)

## Substrate-product pairs
* FMN / Reduced FMN (RC00126)
* 2-Amino-2-deoxyisochorismate / 3-(1-Carboxyvinyloxy)anthranilate (RC02565)

## Pathways
* Biosynthesis of enediyne antibiotics (map01059)
* Metabolic pathways (map01100)
* Biosynthesis of secondary metabolites (map01110)

## Modules
* C-1027 benzoxazolinate moiety biosynthesis, chorismate => benzoxazolinyl-CoA (M00826)

## Enzymes
* 1.3.99.25 carvone reductase (EC 1.3.8.16)

## Orthologs
* 2-amino-4-deoxychorismate dehydrogenase (sgcG, K20156)

## Cross-references
* RHEA: 25374
